Pathway figure: The canonical JAK-STAT signaling cascade
Paper: An evolutionary conserved function of the JAK-STAT pathway in anti-dengue defense. Jayme A. Souza-Neto, et al. Proc Natl Acad Sci U S A. 2009 Oct 20;106(42):17841-17846. PMC2764916, F1
Automatic matches of the figure's words to Homo sapiens gene names (unchecked): STAT5A, STAT1, STAT3, STAT5B, STAT4, STAT2, STAT6, CISH

Caption: The canonical JAK-STAT signaling cascade. (A) Core JAK-STAT pathway factors identified in Drosophila and their putative roles in the cascade. (B) Evolutionary conservation of the JAK-STAT immune signaling in insects and humans. Insect orthologs are indicated with solid black circles at the branch node. Genes that are transcriptionally regulated by the insect STAT are indicated with a star. The pathway core intracellular machinery is highly conserved in human and insects. The upstream ligands and effectors are less conserved, which may suggest a host–pathogen-specific response. Accession numbers are presented in Fig. S1.
